Curated chemical-gene interactions, Comparative Toxicogenomics Database
Organism: organism not stated

The compound binds to protein:
- S100A12, S100A2, S100A3, S100A6, S100A7, S100B (PMID 17050004)
- CSK (PMID 17149882)
- MTF1 (PMID 19097988)
- PRNP (PMID 21710304)
- TARDBP (PMID 28754988)

The compound results in decreased activity of protein:
- CACNA1H, SCN5A (PMID 16410023)
- CASP3 (PMID 22523284)
- PTPN6 (PMID 14644152)

The compound results in increased activity of protein:
- DLD (PMID 17768676)
- GPR39 (PMID 22441041)
- MTF1 (PMID 19040355)

The compound affects the localization of protein:
- MTF1 (PMID 21738690)
- RBPJ (PMID 17513037)

The compound binds to protein modified form:
- APP (PMID 20640797)

The compound results in increased secretion of protein:
- IL1B (PMID 9368606)

The compound binds to protein alternative form:
- PRNP (PMID 15722047)

The compound affects the stability of protein:
- RHO (PMID 19206210)

The compound results in increased expression of protein:
- SLC12A5 (PMID 22441041)

Interactions in context:
- [1,10-phenanthroline binds to the compound] which results in increased degradation of APP protein modified form (PMID 17680773)
- [5-chloro-8-hydroxyquinoline binds to the compound] which results in increased degradation of APP protein modified form (PMID 17680773)
- [bathocuproine binds to the compound] which results in increased degradation of APP protein modified form (PMID 17680773)
- [bathophenanthroline binds to the compound] which results in increased degradation of APP protein modified form (PMID 17680773)
- [chloroxine binds to the compound] which results in increased degradation of APP protein modified form (PMID 17680773)
- [Clioquinol binds to the compound] which results in increased degradation of APP protein modified form (PMID 17680773)
- [Iodoquinol binds to the compound] which results in increased degradation of APP protein modified form (PMID 17680773)
- J2326 compound inhibits the reaction [the compound promotes the reaction [APP protein modified form binds to APP protein modified form]] (PMID 25596491)
- [neocuproine binds to the compound] which results in increased degradation of APP protein modified form (PMID 17680773)
- [Oxyquinoline binds to the compound] which results in increased degradation of APP protein modified form (PMID 17680773)
- the compound affects the folding of and affects the localization of APP protein (PMID 16689927)
- the compound inhibits the reaction [[APP protein modified form binds to Copper] which results in increased chemical synthesis of Hydrogen Peroxide] (PMID 12192006)
- the compound promotes the reaction [APP protein binds to APP protein] (PMID 16674922)
- the compound promotes the reaction [APP protein modified form binds to APP protein modified form] (PMID 20640797, 25596491)
- ATP7B protein alternative form binds to the compound (PMID 10830865)
- Copper affects the reaction [CP mRNA affects the reaction [[Ascorbic Acid co-treated with the compound] results in increased degradation of Heparitin Sulfate]] (PMID 14707133)
- CP mRNA affects the reaction [[Ascorbic Acid co-treated with the compound] results in increased degradation of Heparitin Sulfate] (PMID 14707133)
- GPC1 protein binds to the compound (PMID 14707133)
- the compound inhibits the reaction [GPC1 protein binds to Copper] (PMID 14707133)
- GPR39 gene mutant form inhibits the reaction [the compound results in increased expression of SLC12A5 protein] (PMID 22441041)
- [the compound results in increased activity of GPR39 protein] which results in increased expression of and results in increased activity of SLC12A5 protein (PMID 22441041)
- [valyl-histidyl-threonyl-aspartamide binds to the compound] inhibits the reaction [INS1 protein binds to INS1 protein binds to INS1 protein binds to INS1 protein binds to INS1 protein binds to INS1 protein] (PMID 19463741)
- [LTF protein binds to the compound] promotes the reaction [LTF protein binds to Superoxides] (PMID 17919719)
- [LTF protein binds to the compound] which results in increased chemical synthesis of Hydrogen Peroxide (PMID 17919719)
- MT1 protein inhibits the reaction [Hydrogen Peroxide results in increased abundance of the compound] (PMID 16936243)
- [the compound affects the localization of MTF1 protein] promotes the reaction [MTF1 protein binds to SLC30A1 promoter] (PMID 21738690)
- [[the compound affects the localization of MTF1 protein] promotes the reaction [MTF1 protein binds to SLC30A1 promoter]] which results in increased expression of SLC30A1 mRNA (PMID 21738690)
- the compound inhibits the reaction [NOTCH1 protein binds to RBPJ protein] (PMID 17513037)
- [the compound binds to PRNP protein] inhibits the reaction [Copper binds to PRNP protein] (PMID 21710304)
- PSEN1 protein mutant form inhibits the reaction [TRPM7 protein affects the transport of the compound] (PMID 22102510)
- 2-(4-morpholinyl)-8-phenyl-4H-1-benzopyran-4-one inhibits the reaction [the compound affects the localization of RBPJ protein] (PMID 17513037)
- Wortmannin inhibits the reaction [the compound affects the localization of RBPJ protein] (PMID 17513037)
- the compound affects the reaction [Retinaldehyde binds to RHO protein] (PMID 15194703)
- the compound binds to and affects the folding of RHO protein (PMID 15194703)
- [S100A8 protein binds to S100A9] which binds to the compound (PMID 23276281)
- SLC30A1 protein results in increased export of the compound (PMID 17126599)
- SLC30A1 protein results in increased transport of the compound (PMID 18820153)
- SLC30A10 protein results in increased export of the compound (PMID 17126599)
- SLC30A2 protein results in increased export of the compound (PMID 17126599)
- SLC30A2 protein results in increased secretion of the compound (PMID 19494234)
- SLC30A3 protein results in increased export of the compound (PMID 17126599)
- SLC30A4 protein affects the localization of the compound (PMID 16580781)
- SLC30A4 protein results in increased export of the compound (PMID 17126599)
- SLC30A5 protein results in increased export of the compound (PMID 17126599)
- SLC30A6 protein affects the localization of the compound (PMID 16580781)
- SLC30A6 protein results in increased export of the compound (PMID 17126599)
- SLC30A7 protein affects the localization of the compound (PMID 18499530)
- SLC30A7 protein results in increased export of the compound (PMID 17126599)
- SLC30A8 protein results in increased export of the compound (PMID 17126599)
- SLC30A9 protein results in increased export of the compound (PMID 17126599)
- SLC39A1 protein results in increased uptake of the compound (PMID 17126599)
- SLC39A10 protein results in increased uptake of the compound (PMID 17126599)
- SLC39A11 protein results in increased uptake of the compound (PMID 17126599)
- SLC39A12 protein results in increased uptake of the compound (PMID 17126599)
- SLC39A13 protein results in increased uptake of the compound (PMID 17126599)
- SLC39A14 protein results in increased uptake of the compound (PMID 17126599)
- SLC39A2 protein results in increased uptake of the compound (PMID 17126599)
- SLC39A3 protein results in increased uptake of the compound (PMID 17126599)
- SLC39A4 protein affects the transport of the compound (PMID 17190629)
- SLC39A4 protein results in increased uptake of the compound (PMID 17126599)
- SLC39A5 protein results in increased uptake of the compound (PMID 17126599)
- SLC39A6 protein affects the transport of the compound (PMID 15986450)
- SLC39A6 protein results in increased uptake of the compound (PMID 17126599)
- SLC39A7 protein results in increased uptake of the compound (PMID 17126599)
- SLC39A8 protein results in increased uptake of the compound (PMID 17126599)
- SLC39A9 protein results in increased uptake of the compound (PMID 17126599)
- [Copper co-treated with the compound] results in increased folding of and results in increased stability of SOD1 protein (PMID 19052230)
- [Copper co-treated with the compound] results in increased folding of and results in increased stability of [SOD1 protein binds to SOD1 protein] (PMID 19052230)
- [Copper deficiency co-treated with the compound deficiency] results in increased reduction of SOD1 protein (PMID 19052230)
- [[Copper deficiency co-treated with the compound deficiency] results in increased reduction of SOD1 protein] inhibits the reaction [SOD1 protein binds to SOD1 protein] (PMID 19052230)
- TRPM7 protein affects the transport of the compound (PMID 22102510)
- the compound binds to and results in increased activity of ZFP36 protein (PMID 17087518)
- [sodium arsenite results in increased abundance of arsenite] inhibits the reaction [the compound binds to ZRANB2 protein modified form] (PMID 32274925)
- the compound binds to and affects the folding of ZRANB2 protein modified form (PMID 32274925)
- the compound inhibits the reaction [[sodium arsenite results in increased abundance of arsenite] which binds to ZRANB2 protein modified form] (PMID 32274925)
- the compound promotes the reaction [[sodium arsenite results in increased abundance of arsenite] which affects the folding of ZRANB2 protein modified form] (PMID 32274925)

Effects on cell and tissue processes:
- the compound results in increased positive regulation of neuron death, in Substantia Nigra, Dopaminergic Neurons (PMID 30176255)
- the compound results in increased positive regulation of wound healing, in Tissues (PMID 11214479)

Compound: Zinc (MeSH D015032)
